hsa-miR-6508-3p
Mus musculus, miRTarBase

Content: experimentally tested microRNA to target interactions; genes are those of the organism named

Weak evidence from HITS-CLIP聽, PMID 24038734 (1):
- Tecpr2 (tectonin beta-propeller repeat containing 2)
